Organism: Homo sapiens

Subunits
E3 ubiquitin-protein ligase CBL-B (CBLB, UniProt Q13191), EC 6.3.2.-. E3 ubiquitin-protein ligase which accepts ubiquitin from specific E2 ubiquitin-conjugating enzymes, and transfers it to substrates, generally promoting their degradation by the proteasome. Negatively regulates TCR (T-cell receptor), BCR (B- cell receptor) and FCER1 (high affinity immunoglobulin epsilon receptor) signal transduction pathways. In naive T-cells, inhibits VAV1 activation upon TCR engagement and imposes a requirement for CD28 costimulation for proliferation and IL-2 production. Also acts by promoting PIK3R1/p85 ubiquitination, which impairs its recruitment to the TCR and subsequent activation. In activated T- cells, inhibits PLCG1 activation and calcium mobilization upon restimulation and promotes anergy. In B-cells, acts by ubiquitinating SYK and promoting its proteasomal degradation. May also be involved in EGFR ubiquitination and internalization
Epidermal growth factor receptor (EGFR, UniProt P00533), EC 2.7.10.1. Isoform 2 may act as an antagonist of EGF action
SH3 domain-containing kinase-binding protein 1 (SH3KBP1, UniProt Q96B97). Adapter protein involved in regulating diverse signal transduction pathways. Involved in the regulation of endocytosis and lysosomal degradation of ligand-induced receptor tyrosine kinases, including EGFR and MET/hepatocyte growth factor receptor, through a association with CBL and endophilins. The association with CBL, and thus the receptor internalization, may inhibited by an interaction with PDCD6IP and/or SPRY2. Involved in regulation of ligand-dependent endocytosis of the IgE receptor. Attenuates phosphatidylinositol 3-kinase activity by interaction with its regulatory subunit (By similarity). May be involved in regulation of cell adhesion; promotes the interaction between TTK2B and PDCD6IP. May be involved in the regulation of cellular stress response via the MAPK pathways through its interaction with MAP3K4. Is involved in modulation of tumor necrosis factor mediated apoptosis. Plays a role in the regulation of cell morphology and cytoskeletal organization. Required in the control of cell shape and migration.
Ubiquitin B (UBB, UniProt Q5U5U6)

Enzyme or complex: Multiprotein complex (monoubiquitination)